Organism: Pseudomonas aeruginosa PAO1
Location: Outer Membrane Vesicle
General function: pyrroloquinoline quinone biosynthetic process
Specific function: catalytic activity, metal ion binding, metallopeptidase activity

Gene Ontology
Component: outer membrane
Function: catalytic activity; metal ion binding; metallopeptidase activity
Process: pyrroloquinoline quinone biosynthetic process

Protein: probable zinc protease (PA0372)